Relations of Homo sapiens Fructosyl leucine in HumanCyc, through Pathway Commons
Pathway Commons derived these pairs by rule from the database's reactions. Any PMIDs belong to those reactions, and may not test the pair.

Fructosyl leucine is produced from L-leucine zwitterion; aldehydo-D-glucose.